Pathway figure: Genes and pathways governing D
Paper: Autophagy in Dictyostelium: Mechanisms, regulation and disease in a simple biomedical model. Ana Mesquita, et al. Autophagy. 2017;13(1):24-40. PMC5240833, F8

Caption: Genes and pathways governing D. discoideum vacuolar cell death. The cascade of subcellular cell death events is schematically depicted (middle). These include the formation of “paddle” cells, following by their rounding, biogenesis of a cellulose shell and extensive vacuolization. Random insertional mutagenesis and targeted mutagenesis identified a number of genes, here shown in green letters, encoding molecules required for this cell death. Details are given in the main text. These genes in turn helped define pathways to cell death, such as a polysaccharide pathway (right), a first signal pathway induced by starvation and cAMP (lower left) and second signal pathways (upper left). The latter include a DIF-1-induced autonomous pathway and a c-di-GMP pathway requiring endogenously synthesized or exogenous DIF-1. Ca2+-related drugs such as thapsigargin and BAPTA affect DIF-1 signaling leading to cell death.
